# 1-alpha-D-[(1->4)-alpha-D-Glucosyl](n-1)-alpha-D-glucopyranoside
KEGG compound C06400
Also called: 4-alpha-D-(1,4-alpha-D-Glucanosyl)n trehalose; Maltooligosyltrehalose

Properties
  Formula: C12H22O11(C6H10O5)n

Reactions
  Maltodextrin <=> 1-alpha-D-[(1->4)-alpha-D-Glucosyl](n-1)-alpha-D-glucopyranoside (R01824, EC 5.4.99.15)
  1-alpha-D-[(1->4)-alpha-D-Glucosyl](n-1)-alpha-D-glucopyranoside + H2O <=> alpha,alpha-Trehalose + Maltodextrin (R11256, EC 3.2.1.141)

Pathways
  Starch and sucrose metabolism (map00500)
  Metabolic pathways (map01100)
  Biosynthesis of secondary metabolites (map01110)

Modules
  Trehalose biosynthesis, D-glucose-1P => trehalose (M00565)

Comment
  Same as: G10589

Cross-references
  PubChem: 8636
  ChEBI: 28778
